GABRA3: pathway-derived functional interactions
Reactome functional interaction network. Organism: Homo sapiens.

- GABRA3 is functionally linked, without direction, to [predicted, same complex] GABRA5.
- GABRA3 is functionally linked, without direction, to [same complex, same reaction] GABARAP.
- GABRA3 is functionally linked, without direction, to [same complex, shared input] GPHN, NPTN, UBQLN1.
- GABRA3 is functionally linked, without direction, to [same complex] GABRA2, GABRA4, GABRB1, GABRB2, GABRB3, GABRG2, GABRG3, GABRQ.